The Bacteriocin Immunity Protein (BIP) Family (TC 8.B.43)
=========================================================

Transporter Classification Database family. Class 8: Accessory Factors Involved in Transport; subclass 8.B: Ribosomally synthesized protein/peptide toxins/agonists that target channels and carriers. 7 transport systems.

8.B.43.1.1  Bacteriocin Immunity Protein, BIP, of 115 aas and 0 TMSs (Zhu et al. 2022).
Example: BIP of Latilactobacillus sakei subsp. sakei
Protein: GEL36010.1 - bacteriocin immunity protein - Latilactobacillus sakei subsp. sakei

8.B.43.1.2  Bacteriocin immunity protein, BIP, of 80 aas.
Example: BIP of Enterococcus saccharolyticus
Protein: MCD5002297.1 - bacteriocin immunity protein - Enterococcus saccharolyticus

8.B.43.1.3  Bacteriocin immunity protein, BIP, partial, of 81 aa
Example: BIP of Enterococcus faecium
Protein: KAF3381708.1 - bacteriocin immunity protein, partial - Enterococcus faecium

8.B.43.1.4  Bacteriocin Immunity Protein, BIP, of 136 aas with 0 TMSs.
Example: BIP of Periweissella cryptocerci
Protein: QBO36134.1 - bacteriocin immunity protein - Periweissella cryptocerci

8.B.43.1.5  BIP of 71 aas
Example: BIP of Clostridium roseum
Protein: WP_242953973.1 - bacteriocin immunity protein - Clostridium roseum

8.B.43.1.6  BIP of 103 aas
Example: BIP of Loigolactobacillus zhaoyuanensis
Protein: WP_125548623.1 - bacteriocin immunity protein - Loigolactobacillus zhaoyuanensis

8.B.43.1.7  BIP of 118 aas
Example: BIP of Lactiplantibacillus songbeiensis
Protein: WP_137635425.1 - bacteriocin immunity protein - Lactiplantibacillus songbeiensis